Pathway figure: Combining metabolic reconstruction and structural genomics approaches for an integrated annotation of the T
Paper: Three-dimensional Structural View of the Central Metabolic Network of Thermotoga maritima. Ying Zhang, et al. Science. ;325(5947):1544-1549. PMC2833182, Fig. 1

Caption: Combining metabolic reconstruction and structural genomics approaches for an integrated annotation of the T. maritima central metabolic network. Underlying genomics information (bottom) enabled both a metabolic reconstruction (left subpanel) and an atomic-level structure determination/modeling of all T. maritima proteins (right subpanel). Integration of these two approaches enabled detailed information to be acquired for every reaction in the network (upper subpanel); an example from the T. maritima serine degradation pathway is illustrated ().
